Text mining of the figure suggests these Homo sapiens genes: NFKBIA, G3BP1, CAPRIN1
Text mining of the figure suggests these Mus musculus genes: Nfkbia, G3bp1, Caprin1

Caption: Stress granule formation is mediated by tiRNAs. 5’-tiRNAs promote the formation of stress granules (SGs), phase-separated cytoplasmic ribonucleoproteins assemblies lacking in membranes that condense mRNAs, ribosomal components, RNA binding proteins, and translation initiation factors [], in response to stress conditions such as hypoxia and heat shock. Through the activation of NF-κB and PKR, SGs play a role in immunity. SGs reduce the production of NFKBIA mRNA, which would normally block the NF-κB pathway during the inflammatory process. As a result, SGs boost the NF-κB pathway. Virus infection also increases the association of G3BP1, Caprin1, and PKR, resulting in the G3BP1-Caprin1-PKR complex. SGs play a role in PKR activation through the G3BP1-Caprin1-PKR complex.
Paper: tiRNAs: Insights into Their Biogenesis, Functions, and Future Applications in Livestock Research. Fabio Sarais, et al. Noncoding RNA. 2022 Jun;8(3):37. PMC9231384, F6
Pathway figure: tiRNAs: Insights into Their Biogenesis, Functions, and Future Applications in Livestock Research
